Organism: Homo sapiens
Source: CollecTRI2
Regulator class: transcription cofactor
Content: signed links from curated resources and from text mining of abstracts (ExTRI2); counts in brackets are statements of an increase or a decrease

Activated targets (5):
- MMP9 (matrix metallopeptidase 9): ExTRI2; PMID 18460465
- MTOR (mechanistic target of rapamycin kinase): ExTRI2; PMID 27590857
- MYOG (myogenin): ExTRI2; PMID 30801883
- RPS6KB1 (ribosomal protein S6 kinase B1): ExTRI2; PMID 27590857
- VEGFA (vascular endothelial growth factor A): ExTRI2; PMID 30886152

Repressed targets (3):
- FGF8 (fibroblast growth factor 8): ExTRI2; PMID 30116001
- DUSP1 (dual specificity phosphatase 1): ExTRI2; PMID 18460465
- BCAM (basal cell adhesion molecule (Lutheran blood group)): ExTRI2 (0 up, 2 down); PMID 24223164

Targets with no sign in the literature, given a positive sign by the database's default rules (3):
- IL6 (interleukin 6): ExTRI2; PMID 25107474
- MYC (MYC proto-oncogene, bHLH transcription factor): ExTRI2; PMID 26041538
- CCND2 (cyclin D2): ExTRI2; PMID 26041538

Regulator: AKIRIN2 (akirin 2)
